Na/Exchange in Faecalibacterium prausnitzii
Subsystem of OptFlux repository model iFap484, a genome-scale metabolic model of Faecalibacterium prausnitzii. It holds 1 reaction.

Boundary reactions, extraorganism, both ways: Sodium_Na.